Enzyme class EC 5.4.2.-: Isomerases > Intramolecular transferases > Phosphotransferases (phosphomutases)

Members:

- EC 5.4.2.1: Transferred entry: 5.4.2.11 (phosphoglycerate mutase (2,3-diphosphoglycerate-dependent)) and 5.4.2.12 (phosphoglycerate mutase (2,3-diphosphoglycerate-independent))
- EC 5.4.2.2: phosphoglucomutase (alpha-D-glucose-1,6-bisphosphate-dependent). alpha-D-glucose 1-phosphate = alpha-D-glucose 6-phosphate
- EC 5.4.2.3: phosphoacetylglucosamine mutase. N-acetyl-alpha-D-glucosamine 1-phosphate = N-acetyl-D-glucosamine 6-phosphate
- EC 5.4.2.4: bisphosphoglycerate mutase. (2R)-3-phospho-glyceroyl phosphate = (2R)-2,3-bisphosphoglycerate + H(+)
- EC 5.4.2.5: phosphoglucomutase (glucose-cofactor). alpha-D-glucose 1-phosphate = alpha-D-glucose 6-phosphate
- EC 5.4.2.6: beta-phosphoglucomutase. beta-D-glucose 1-phosphate = beta-D-glucose 6-phosphate
- EC 5.4.2.7: phosphopentomutase. alpha-D-ribose 1-phosphate = D-ribose 5-phosphate
- EC 5.4.2.8: phosphomannomutase. alpha-D-mannose 1-phosphate = D-mannose 6-phosphate
- EC 5.4.2.9: phosphoenolpyruvate mutase. phosphoenolpyruvate + H(+) = 3-phosphonopyruvate
- EC 5.4.2.10: phosphoglucosamine mutase. alpha-D-glucosamine 1-phosphate = D-glucosamine 6-phosphate
- EC 5.4.2.11: phosphoglycerate mutase (2,3-diphosphoglycerate-dependent). (2R)-2-phosphoglycerate = (2R)-3-phosphoglycerate
- EC 5.4.2.12: phosphoglycerate mutase (2,3-diphosphoglycerate-independent). (2R)-2-phosphoglycerate = (2R)-3-phosphoglycerate
- EC 5.4.2.13: phosphogalactosamine mutase. D-galactosamine 6-phosphate = alpha-D-galactosamine 1-phosphate
